# RBM17
Type: protein
Organism: Homo sapiens
Identifier: Q96I25
Protein name: Splicing factor 45

Curated causal relations that act on it:
CDK11B (Cyclin-dependent kinase 11B) up-regulates the activity of RBM17 by phosphorylation.
  Evidence (PMID 23519612; Homo sapiens): However, Clk1 enhanced SPF45 protein expression, but not mRNA expression, whereas inhibition of Clk1 increased SPF45 degradation through a proteasome dependent pathway. In the present work, we show that Clk1 phosphorylates SPF45 in vitro on eight serine residues, all of which are N-terminal to the RRM domain required for splicing.

CLK1 (Dual specificity protein kinase CLK1) up-regulates the activity of RBM17 by phosphorylation at Ser48 (KSQRTKQsTVLAPVI), Ser202 (EEDSRPRsQSSKAAI), Ser62 (IDLKRGGsSDDRQIV), Ser288 (DATEKDAsKKSDSNP), Ser266 (QGLSTALsVEKTSKR), Ser222 (EEQDRPRsPTGPSNS), Ser204 (DSRPRSQsSKAAIPP), Ser291 (EKDASKKsDSNPLTE).
  Evidence (PMID 23519612; Chlorocebus aethiops, COS-1 cell): In this work, we show that Cdc2-like kinase 1 (Clk1) phosphorylates SPF45 on eight serine residues.
  Evidence (PMID 23519612; Chlorocebus aethiops, COS-1 cell): In this work, we show that Cdc2-like kinase 1 (Clk1) phosphorylates SPF45 on eight serine residues. Clk1 promotes SPF45-induced exon 6 exclusion